Automatic matches of the figure's words to Homo sapiens gene names (unchecked): FAS, PC, ACY1, LPA, PDC

Caption: Reactions involved in the flux of fatty acids into . De novo glycerolipid synthesis is shown in white arrows, acyl transfer reactions are indicated by dashed lines, and the movement of the lipid glycerol backbone through the pathway is shown in solid lines. Major reactions (in thick lines) controlling the flux of fatty acid from into are as follows: acylation reaction of acyl editing by (A); deacylation reaction of acyl editing by the reverse action of or phospholipase A (B); and the interconversion of and by (C). Substrates are in boldface, enzymatic reactions are in italics. FAD, Fatty acid desaturase; FAS, fatty acid synthase; GPAT, acyl-CoA: acyltransferase; LPA, lysophosphatidic acid; LPAT, acyl-CoA:LPA acyltransferase; PA, phosphatidic acid; PLC, phospholipase C; PLD, phospholipase D.
Paper: Acyl Editing and Headgroup Exchange Are the Major Mechanisms That Direct Polyunsaturated Fatty Acid Flux into Triacylglycerols. Philip D. Bates, et al. Plant Physiol. 2012 Nov;160(3):1530-1539. PMC3490606, F1
Pathway figure: Reactions involved in the flux of fatty acids into
